Pathway figure: A model of PKA-mediated phosphorylation of BR-C involved in the 20E pathway
Paper: Protein kinase A-mediated phosphorylation of the Broad-Complex transcription factor in silkworm suppresses its transcriptional activity. Wenliang Qian, et al. J Biol Chem. 2017 Jul 28;292(30):12460-12470. PMC5535021, F8
Text mining of the figure suggests these Homo sapiens genes: PRKACA, PRKACG, PRKAR1A, PRKACB, PRKAR2A, PRKAR2B, PRKAR1B

Caption: A model of PKA-mediated phosphorylation of BR-C involved in the 20E pathway. As an early response gene of 20E in the silkworm, BR-C is transcriptionally triggered by the presence of 20E. The subsequently translated BR-C protein initiates the transcription of the downstream genes that are involved in metamorphosis as long as Ser-186 remains unphosphorylated. Activated PKA promotes BR-C phosphorylation at Ser-186, which in turn blocks the transcriptional activity of BR-C. Continued 20E signaling during insect development inhibits cAMP/PKA signaling, which may contribute to the maintenance of BR-C transcriptional activity.
